OptFlux repository model iVW583: Valine, leucine and isoleucine biosynthesis
Organism: an organism that the file does not name
22 reactions and 15 genes.

- ACLAC + NADPH -> DHMVA + NADP in the cytoplasm. ketol-acid reductoisomerase (EC 1.1.1.86), encoded by Contig1774.orf7.
- DHMVA -> OIVAL in the cytoplasm. dihydroxy-acid dehydratase (EC 4.2.1.9), encoded by Contig1774.orf3.
- DHMVA -> OIVAL in the cytoplasm. dihydroxy-acid dehydratase (EC 4.2.1.9), encoded by Contig1810.orf4.
- DHMVA -> OIVAL in the cytoplasm. dihydroxy-acid dehydratase (EC 4.2.1.9), encoded by Contig1905.orf2.
- DHMVA -> OIVAL in the cytoplasm. dihydroxy-acid dehydratase (EC 4.2.1.9), encoded by Contig2059.orf10.
- DHMVA -> OIVAL in the cytoplasm. dihydroxy-acid dehydratase (EC 4.2.1.9), encoded by Contig1925.orf1.
- OBUT + PYR -> ABUT + CO2 in the cytoplasm. acetolactate synthase (EC 2.2.1.6), encoded by Contig1478.orf2.
- ABUT + NADPH -> DIHYDROXYMETHYLPENTANOATE + NADP in the cytoplasm. ketol-acid reductoisomerase (EC 1.1.1.86), encoded by Contig1774.orf7.
- DIHYDROXYMETHYLPENTANOATE -> OXOMETHYLPENTANOATE in the cytoplasm. dihydroxy-acid dehydratase (EC 4.2.1.9), encoded by Contig1774.orf3.
- DIHYDROXYMETHYLPENTANOATE -> OXOMETHYLPENTANOATE in the cytoplasm. dihydroxy-acid dehydratase (EC 4.2.1.9), encoded by Contig1810.orf4.
- DIHYDROXYMETHYLPENTANOATE -> OXOMETHYLPENTANOATE in the cytoplasm. dihydroxy-acid dehydratase (EC 4.2.1.9), encoded by Contig1905.orf2.
- DIHYDROXYMETHYLPENTANOATE -> OXOMETHYLPENTANOATE in the cytoplasm. dihydroxy-acid dehydratase (EC 4.2.1.9), encoded by Contig2059.orf10.
- DIHYDROXYMETHYLPENTANOATE -> OXOMETHYLPENTANOATE in the cytoplasm. dihydroxy-acid dehydratase (EC 4.2.1.9), encoded by Contig1925.orf1.
- OBUT + PYR -> ABUT + CO2 in the cytoplasm. acetolactate synthase (EC 2.2.1.6), encoded by Contig1500.orf2.
- OBUT + PYR -> ABUT + CO2 in the cytoplasm. acetolactate synthase (EC 2.2.1.6), encoded by Contig1774.orf5.
- OBUT + PYR -> ABUT + CO2 in the cytoplasm. acetolactate synthase (EC 2.2.1.6), encoded by Contig1850.orf5.
- OBUT + PYR -> ABUT + CO2 in the cytoplasm. acetolactate synthase (EC 2.2.1.6), encoded by Contig1877.orf3.
- OBUT + PYR -> ABUT + CO2 in the cytoplasm. acetolactate synthase (EC 2.2.1.6), encoded by Contig1938.orf7.
- IPPMAL <-> CBHCAP in the cytoplasm. 3-isopropylmalate dehydratase (EC 4.2.1.33), encoded by Contig1519.orf4.
- CBHCAP + NAD -> NADH + OICAP in the cytoplasm. 3-isopropylmalate dehydrogenase (EC 1.1.1.85), encoded by Contig1219.orf2.
- OICAP -> CO2 + MOP in the cytoplasm. spontaneous, spontaneous (no gene).
- CBHCAP + NAD -> NADH + OICAP in the cytoplasm. 3-isopropylmalate dehydrogenase (EC 1.1.1.85), encoded by Contig567.orf1.

Genes: Contig1219.orf2, Contig567.orf1, Contig1774.orf7, Contig1478.orf2, Contig1500.orf2, Contig1774.orf5, Contig1850.orf5, Contig1877.orf3, Contig1938.orf7, Contig1519.orf4, Contig1774.orf3, Contig1810.orf4, Contig1905.orf2, Contig2059.orf10, Contig1925.orf1